An Enzyme-Catalyzed [4+2] Cycloaddition is a Key Step in the Biosynthesis of Spinosyn A
An Enzyme-Catalyzed [4+2] Cycloaddition is a Key Step in the Biosynthesis of Spinosyn A. Hak Joong Kim, et al. Nature. 2011 May 5;473(7345):109-112. PMC3092164, F1

. Proposed spinosyn biosynthetic pathway.
